Category: Dysphoric mood
Organism: Homo sapiens
Source: DisGeNet, disease

Members (7):
COMT, CRHR2, DRD4, MAPK14, OPRM1, PDYN, SLC6A4